Pathway figure: Oxidative stress pathways
Paper: Glucose Metabolism and Oxidative Stress in Hepatocellular Carcinoma: Role and Possible Implications in Novel Therapeutic Strategies. Monica Mossenta, et al. Cancers (Basel). 2020 Jun;12(6):1668. PMC7352479, F2
Automatic matches of the figure's words to Homo sapiens gene names (unchecked): KEAP1, MTOR, RHEB, MAF, TSC2, TSC1, PDK1, PTEN

Caption: Oxidative stress pathways. Summarized are the two main pathways of cell proliferation and survival subjected to reactive oxygen species (ROS) regulation: MAPK (orange) and PI3K/AKT/mTOR (light blue). The shared Nrf2 pathway is highlighted in black, while ROS regulations/interactions are visualized in red. Positive regulations are pictured as dotted arrows, and negative regulations are pictured as dotted truncated arrows. High oxidative stress is one of the key aspects that in normal conditions leads to cell death. HCC cells can manage ROS overproduction by activating the MAPK and PI3K/AKT/mTOR pathways. The last effectors of MAPK pathways are ERK1/2, JNK, and p38. ERK1/2 and JNK are upregulated and lead to the transcription of genes involved in cell proliferation, survival, differentiation, and migration, while p38 is related to apoptosis and in HCC cells is downregulated. The PI3K/AKT/mTOR pathway is upregulated in HCC cells leading to cell proliferation, survival, differentiation, and migration. ROS can regulate PI3K and AKT activities by increasing their phosphorylation or by decreasing PTEN levels. Both MAPK and PI3K/AKT/mTOR pathways have a common effector which is Nrf2. Nrf2 is a transcription regulator which is maintained at low levels by the KEAP1 protein. In the presence of high ROS levels, KEAP1 dissociates from Nrf2, which by this dissociation becomes capable of reaching the nucleus. Once inside the nucleus, Nrf2 heterodimerizes with Maf. The Nrf2/Maf heterodimer binds the antioxidant-responsive elements for the transcription of genes involved in cancer cell survival and growth. Nrf2 is also able to activate genes related to oxidant homeostasis such as glutathione S-transferase (GST). Abbreviations: AKT = protein kinase-B; ECM = extracellular matrix; ERK1/2 = extracellular regulated kinases 1 and 2; JNK = c-Jun N-terminal kinases; KEAP1 = Kelch-like ECH-associated protein 1; GST = glutathione S-transferase; Maf = musculoaponeurotic fibrosarcoma protein; MAP3K = MAPK kinase kinase ; MEK1/2 = MAP/ERK kinases 1 and 2; MKK3/6 and MKK 4/7 = mitogen-activated protein kinase kinase 3/6 and 4/7; mTOR = mammalian target of rapamycin; Nrf2 = nuclear factor erythroid 2-related factor 2; p38 = p38 mitogen-activated protein kinases; PDK1 = serine/threonine kinase phosphoinositide-dependent kinase 1; PI3K = phosphatidylinositol 3-kinase; PIP2 = phosphatidylinositol 4,6-bisphosphate; PIP3 = phosphatidylinositol 3,4,5-triphosphate; PTEN = phosphatase and tensin homologue; Raf = rapidly accelerated fibrosarcoma protein; Ras = rat sarcoma protein; RHEB = Ras homolog enriched in brain; ROS = reactive oxygen species; TKR = tyrosine-kinase receptor; TSC1/TSC2 = tuberous sclerosis proteins 1 and 2 complex. 3.2. Nrf2 and Oxidative Stress.
